Pathway: glycerol degradation via glycerol kinase pathway
Organism: Agathobacter rectalis (strain ATCC 33656 / DSM 3377 / JCM 17463 / KCTC 5835 / VPI 0990) (Eubacterium rectale)

Class: Polyol metabolism

Sub-pathway: sn-glycerol 3-phosphate from glycerol
Step 1 of 1: Glycerol kinase, gene glpK (EUBREC_2589), UniProt C4ZGB4, EC 2.7.1.30
  glycerol + ATP = sn-glycerol 3-phosphate + ADP + H(+) [RHEA:21644]
  Regulation: Activated by phosphorylation and inhibited by fructose 1,6-bisphosphate (FBP).
  Evidence for the pathway: by sequence model
